Regulated entity: RNF8
Type: protein
Organism: Homo sapiens
Identifier: O76064
Protein name: E3 ubiquitin-protein ligase RNF8

Curated causal relations that act on it:
1. MDC1 (Mediator of DNA damage checkpoint protein 1) up-regulates RNF8 by relocalization.
  Evidence (PMID 18678647; Homo sapiens): Rnf8 relocalizes to dna damage sites via a phospho-dependent interaction with mdc1
2. Ub:E2 (complex: E2 conjugating enzyme, Ubiquitin) up-regulates the activity of RNF8 by ubiquitination.
  Evidence (PMID 34199813; Homo sapiens): The ubiquitination process is mediated sequentially by three classes of enzymes consisting of a Ub-activating enzyme E1, a Ub-conjugating enzyme E2, and a Ub ligase E3. Ub is first activated by E1 in an adenosine 5′-triphosphate (ATP)-dependent manner t